MNXR205885: reaction in the MetaNetX namespace

Reaction: PMF [side 1] + lithocholate [side 1] = PMF [side 2] + lithocholate [side 2]
Mass and charge balanced. Transport between compartments.
Compounds:
- PMF (MNXM01; mnx:PMF), H, charge 1, SMILES [H+]
- lithocholate (MNXM741060; chebi:29744), C24H39O3, charge -1, SMILES C[C@H](CCC(=O)[O-])[C@H]1CC[C@H]2[C@@H]3CC[C@@H]4C[C@H](O)CC[C@]4(C)[C@H]3CC[C@]12C

The same reaction in each source database:
- VMH LCAT: h [cytosol] + lithocholate [cytosol] => h [extracellular] + lithocholate [extracellular]
- VMH LCATpp: h [cytosol] + lithocholate [cytosol] => h [periplasm] + lithocholate [periplasm]
